RNF141: pathway-derived functional interactions
Reactome functional interaction network. Organism: Homo sapiens.

RNF141 is acted on by [expression control] CTCF, SIX5.